ALOX12P2 (Homo sapiens): relations recorded in Comparative Toxicogenomics Database

ALOX12P2 is affected by benzo[a]pyrene [PMID 27901495]; bisphenol A [PMID 31601247]; fulvestrant [PMID 31601247]; sodium arsenite [PMID 29301061].